TAF1 (SGD:S000003506)
Organism: Saccharomyces cerevisiae S288C
Type: Gene Ontology causal activity model

Annotated activities:
- TAF1 has TBP-class protein binding [PMID 11677244]
- TAF1 has chromatin binding [PMID 10818000]
- TAF1 has histone acetyltransferase activity [PMID 8980232]
- TAF1 has molecular adaptor activity [PMID 15143185]
- TAF1 acts in transcription by RNA polymerase II [PMID 12138208]
- TAF1 acts in RNA polymerase II preinitiation complex assembly [PMID 12600943]
- TAF1 has zinc ion binding [PMID 30358795]
Other statements:
- TAF1 (located in cytosol) [PMID 22932476]
- TAF1 (located in nucleus) [PMID 22932476]
- TAF1 (part of transcription factor TFIID complex) [PMID 10788514]